SynGO synapse annotation of Tnik
GO-CAM causal activity model. Organism: Rattus norvegicus.
Rationale: Fig 2D: "Electron microscopy provided further evidence that TNIK is present in dendritic spines and localized both to pre- and postsynaptic compartments, with enrichment in the latter (Figure 2d).". Experimental description: Rat brains are used for the ultrastructure localization of TNIK at synapses and biochemical fractionation experiments, hippocampal cultures from rats are used for the immunolocalization of TNIK to excitatory synapses. Literal from M&M: "Electron microscopy All procedures relating to the care and treatment of animals were in accordance with the institutional and National Institutes of Health guidelines. Pentobarbital- anesthetized (60mgkg-1 intraperitoneal) male Sprague-Dawley rats (3-5 months old, Charles River, Raleigh, NC, USA) were intracardially perfused with heparinized saline followed by 500 ml of fixative." "Rat hippocampal and cortical neuronal cultures were prepared from 18-day-old embryonic rats as previously described.37" "Synaptosome and PSD fractionation of rat brain The fractionation was performed as previously described.24"

Annotated activities:
1. activity of Tnik [PMID 20838393]
   occurs in: presynapse (part of glutamatergic synapse (part of hippocampal formation)) [PMID 20838393]

Gene products: Tnik